Agonism, Estrogen receptor
Key event 111, AOP-Wiki

Level of organisation: Molecular
Cell type: somatic cell
Component: process estrogen receptor activity (GO:0030284), object estrogen receptor (PR:000007204), action increased
Component: process receptor agonist activity (GO:0048018), object estrogen receptor (PR:000007204), action increased
Upstream events: Decreased, Prolactin
Downstream events: Impaired development of, Reproductive organs; Increase, Vitellogenin synthesis in liver; Altered, Reproductive behaviour; Decreased, Progesterone from corpus luteum; Sine oculis homeobox 1 gene expression, increased; Increased, ER binding to DNA (classical pathway); Increased, ER binding to T.F. to DNA (non-classical pathway); Increased, Non-genomic signaling; Increased, Second Messenger Production
Taxa (evidence): Vertebrates (high), mammals (high), rodentia (high)
Life stages: Embryo (high), Fetal (high), Birth to < 1 month (high), Juvenile (high), Adult, reproductively mature (high), All life stages (high)
Sex: Unspecific (high)

Part of:
- Estrogen receptor agonism leading to reproductive dysfunction (AOP 29, as molecular initiating event)
- ER agonism leading to skewed sex ratios due to altered sexual differentiation in males (AOP 52, as molecular initiating event)
- ER agonism leading to reduced survival due to renal failure (AOP 53, as molecular initiating event)
- Increased dopaminergic activity leading to endometrial adenocarcinomas (in Wistar rat) (AOP 112, as key event)
- Early-life estrogen receptor agonism leading to endometrial adenosquamous carcinoma via promotion of sine oculis homeobox 1 progenitor cells (AOP 167, as molecular initiating event)
- Estrogen receptor activation leading to breast cancer (AOP 200, as molecular initiating event)
- Estrogen receptor agonism leading to reduced survival and population growth due to renal failure (AOP 536, as molecular initiating event)
- Estrogen receptor agonism leads to reduced fecundity via increased vitellogenin in the liver (AOP 537, as molecular initiating event)

How it works:
Site of action: The molecular site of action is the estrogen receptor (ER). ERs are members of the steroid hormone receptor family which belongs to a group of nuclear receptors that are transcriptionally activated by ligands leading to downstream activation of many cellular processes. ERs are composed of three principal domains – N-terminal domain (NTD), DNA binding domain (DBD), and the ligand binding domain (LBD). ER binds to specific DNA sequences known as estrogen response elements (EREs); EREs are generally short sequences located in the promoter region but can also exist in introns or exons (Klinge, 2001). ER-mediated gene transcription is initiated by binding of the DBD to an ERE with two distinct transcriptional activation domains, AF1 and AF2, located on the NTD and LBD respectively (Kumar et al., 2011).
Responses at the macromolecular level: ER’s bind to endogenous and exogenous compounds and are activated by endogenous ligands such as estrone (E1), estradiol (E2) and estriol (E3) (Ng et al., 2014). There are numerous compounds (e.g., natural or pharmaceutical estrogens, alkylphenols, organochlorine pesticides, phthalates, etc.) that can act as estrogen agonists or antagonists, and effectively mimic or block the natural effects of estrogens on the ER (Pillon et al., 2005; Schmieder et al., 2014).
ER is part of a multi-protein complex consisting of HSP 90, HSP 70, and immunophilins (Stice & Knowlton, 2008). In this multi-protein complex HSP 90 is the dominant protein and its binding to ER is essential for ER conformational binding of 17β-estradiol (Segnitz & Gehring, 1997). When binding on the LBD receptor occurs ER dissociates from HSP 90 and leads to receptor dimerization which can either be homodimers from the same isoform (ERα-Erα) or heterodimers containing one unit from both isoforms (ERα-Erβ) (Fliss et al., 2000). The translocation of these dimers into the nucleus modulates gene transcription (Aranda & Pascual, 2001).

How it is measured or detected:
- OECD Test No. 455: Performance-based test guideline for stably transfected transactivation in vitro assays to detect estrogen receptor agonists and antagonists (OECD 2021).
- OECD Test No. 457: BG1Luc Estrogen Receptor Transactivation Test Method for Identifying Estrogen Receptor Agonists and Antagonists (OECD 2012).
- Standard Evaluation Procedure (SEP) for estrogen receptor transcriptional activation (Human Cell Line HeLa-9903) assay was developed by the U.S. Environmental Protection Agency (EPA).
- ER-based transactivation assays that have been used to detect ER agonists and antagonist using cell lines include T47D-Kbluc assay (Wehmas et al., 2011), the ERα CALUX assay (Van et al.); MELN assay (Berckmans et al., 2007); and the yeast estrogen screen (YES; (De Boever et al., 2001)). The T47D-Kbluc assay responds to both ERα and ERß agonists but support the assumption that ERα is inducing more reporter expression than ERß. Each of these assays have undergone some level of validation.
- Browne et al. (2015) integrated 18 ER ToxCast high-throughput screening (HTS) assays, measuring ER binding, dimerization, chromatin binding, transcriptional activation and ER-dependent cell proliferation, into the ToxCast ER pathway model. This mathematical model that in vitro assays to predict whether a chemical is an ER agonist or antagonist.
- OECD Test No. 440: Uterotrophic Bioassay in Rodents: A Short-Term Screenign Test for Oestrogenic Properties. OCED Publishing. 2018. has been used to detect in vivo estrogenic activity.

Taxonomic applicability:
Taxonomic applicability: In mammals there are two ER subtypes, ER alpha (ERα) and ER beta (ERβ), which are located on chromosome 6 and 14 and encoded by two different genes (ESR1 and ESR2) (Ascenzi et al., 2006). ERs were conventionally identified as mammal specific, but most vertebrates contain functional ERs. However, although teleost fish have receptors homologous to mammilian ERα, ERβ is divided into ERβ1 and ERβ2 resulting in three distinct ERs (Asnake et al., 2019; Menuet et al., 2004; Menuet et al., 2002). The majority of invertebrates (i.e. mollusks) possess a gene that is the orthologue of the vertebrate ER but in many species it has been demonstrated to only have constitutive transcriptional activity, and is not activated by ligand binding (Balbi et al., 2019). However, ERs in annelids share functional characteristics with vertebrate ERs and its transcriptional activity can be disrupted by known endocrine-disrupting substances (Keay & Thornton, 2009).
This event would generally be viewed as relevant to vertebrates, but not invertebrates.
Life stage: This event is applicable to all life stages.
Sex: This event is applicable to both sexes.

References:
Aranda, A., & Pascual, A. (2001). Nuclear hormone receptors and gene expression. Physiological reviews, 81(3), 1269-1304.
Ascenzi, P., Bocedi, A., & Marino, M. (2006). Structure–function relationship of estrogen receptor α and β: Impact on human health. Molecular aspects of medicine, 27(4), 299-402.
Asnake, S., Modig, C., & Olsson, P.-E. (2019). Species differences in ligand interaction and activation of estrogen receptors in fish and human. The Journal of steroid biochemistry and molecular biology, 195, 105450.
Balbi, T., Ciacci, C., & Canesi, L. (2019). Estrogenic compounds as exogenous modulators of physiological functions in molluscs: Signaling pathways and biological responses. Comparative Biochemistry and Physiology Part C: Toxicology & Pharmacology, 222, 135-144.
Berckmans, P., Leppens, H., Vangenechten, C., & Witters, H. (2007). Screening of endocrine disrupting chemicals with MELN cells, an ER-transactivation assay combined with cytotoxicity assessment. Toxicology in vitro, 21(7), 1262-1267.
Browne, P., Judson, R. S., Casey, W. M., Kleinstreuer, N. C., & Thomas, R. S. (2015). Screening Chemicals for Estrogen Receptor Bioactivity Using a Computational Model. Environmental Science & Technology, 49(14), 8804-8814. https://doi.org/10.1021/acs.est.5b02641
De Boever, P., Demaré, W., Vanderperren, E., Cooreman, K., Bossier, P., & Verstraete, W. (2001). Optimization of a yeast estrogen screen and its applicability to study the release of estrogenic isoflavones from a soygerm powder. Environmental Health Perspectives, 109(7), 691-697.
Fliss, A. E., Benzeno, S., Rao, J., & Caplan, A. J. (2000). Control of estrogen receptor ligand binding by Hsp90. The Journal of steroid biochemistry and molecular biology, 72(5), 223-230.
Keay, J., & Thornton, J. W. (2009). Hormone-activated estrogen receptors in annelid invertebrates: implications for evolution and endocrine disruption. Endocrinology, 150(4), 1731-1738.
Klinge, C. M. (2001). Estrogen receptor interaction with estrogen response elements. Nucleic Acids Res, 29(14), 2905-2919. https://doi.org/10.1093/nar/29.14.2905
Kumar, R., Zakharov, M. N., Khan, S. H., Miki, R., Jang, H., Toraldo, G., Singh, R., Bhasin, S., & Jasuja, R. (2011). The dynamic structure of the estrogen receptor. Journal of amino acids, 2011.
Menuet, A., Le Page, Y., Torres, O., Kern, L., Kah, O., & Pakdel, F. (2004). Analysis of the estrogen regulation of the zebrafish estrogen receptor (ER) reveals distinct effects of ERalpha, ERbeta1 and ERbeta2. Journal of Molecular Endocrinology, 32(3), 975-986.
Menuet, A., Pellegrini, E., Anglade, I., Blaise, O., Laudet, V., Kah, O., & Pakdel, F. (2002). Molecular characterization of three estrogen receptor forms in zebrafish: binding characteristics, transactivation properties, and tissue distributions. Biology of reproduction, 66(6), 1881-1892.
Ng, H. W., Perkins, R., Tong, W., & Hong, H. (2014). Versatility or Promiscuity: The Estrogen Receptors, Control of Ligand Selectivity and an Update on Subtype Selective Ligands. International Journal of Environmental Research and Public Health, 11(9), 8709-8742. https://www.mdpi.com/1660-4601/11/9/8709
Pillon, A., Boussioux, A.-M., Escande, A., Aït-Aïssa, S., Gomez, E., Fenet, H., Ruff, M., Moras, D., Vignon, F., & Duchesne, M.-J. (2005). Binding of estrogenic compounds to recombinant estrogen receptor-α: application to environmental analysis. Environmental Health Perspectives, 113(3), 278-284.
Schmieder, P. K., Kolanczyk, R. C., Hornung, M. W., Tapper, M. A., Denny, J. S., Sheedy, B. R., & Aladjov, H. (2014). A rule-based expert system for chemical prioritization using effects-based chemical categories. SAR and QSAR in Environmental Research, 25(4), 253-287. https://doi.org/10.1080/1062936X.2014.898691
Segnitz, B., & Gehring, U. (1997). The function of steroid hormone receptors is inhibited by the hsp90-specific compound geldanamycin. Journal of Biological Chemistry, 272(30), 18694-18701.
Stice, J. P., & Knowlton, A. A. (2008). Estrogen, NFκB, and the heat shock response. Molecular Medicine, 14, 517-527.
Van, d., Winter, R., Weimer, M., Beckmanns, P., Suzuki, G., Gijsberg, L., Jonas, A., Van, d. W., Hilda, & Aarts, J. Optimization and Prevalidation of the in Vitro ER CALUX Method to Test Estrogenic and Antiestrogenic Activity of Compounds.
Wehmas, L. C., Cavallin, J. E., Durhan, E. J., Kahl, M. D., Martinovic, D., Mayasich, J., Tuominen, T., Villeneuve, D. L., & Ankley, G. T. (2011). Screening complex effluents for estrogenic activity with the T47D‐KBluc cell bioassay: Assay optimization and comparison with in vivo responses in fish. Environmental toxicology and chemistry, 30(2), 439-445.